Pathway figure: RIP1- and EDD-mediated pathway of TNFA production
Paper: A novel role for RIP1 kinase in mediating TNFα production. D E Christofferson, et al. Cell Death Dis. 2012 Jun;3(6):e320. PMC3388236, F7
Candidate Homo sapiens genes, from OCR of the figure and alias matching: MAPK10, SP1, PCSK1, MAPK9, MAPK8, FOSL1, BIRC2, JUNB, FOSB, JUND, JUN, KRR1, FOSL2, TNF, UBR5, TRAF2, FOS

Caption: Model of RIP1- and EDD-mediated pathway of TNFα production. RIP1 kinase-dependent TNFα production can be activated by the treatment with zVAD.fmk, SM to degrade cIAP1/2, or by knockdown of Traf2. EDD, RIP1, and cIAP1 are constitutively bound and RIP1 kinase and EDD activate JNK signaling after stimulation. Traf2 and cIAP1 also constitutively interact. JNK activates the transcription factors AP-1 and Sp1, which transcribe TNFα mRNA. Nec-1 inhibits the activation of JNK and production of TNFα. TNFα produced can elicit inflammatory responses and induce cell death in the surrounding cells
